Pathway: tetrahydrofolylpolyglutamate biosynthesis
Organism: Buchnera aphidicola subsp. Baizongia pistaciae (strain Bp)

Class: Cofactor biosynthesis

Member: Dihydrofolate synthase/folylpolyglutamate synthase, gene folC (bbp_157), UniProt Q89AT2, EC 6.3.2.12, 6.3.2.17
  7,8-dihydropteroate + L-glutamate + ATP = 7,8-dihydrofolate + ADP + phosphate + H(+) [RHEA:23584]
  (6S)-5,6,7,8-tetrahydrofolyl-(gamma-L-Glu)(n) + L-glutamate + ATP = (6S)-5,6,7,8-tetrahydrofolyl-(gamma-L-Glu)(n+1) + ADP + phosphate + H(+) [RHEA:10580]
  10-formyltetrahydrofolyl-(gamma-L-Glu)(n) + L-glutamate + ATP = 10-formyltetrahydrofolyl-(gamma-L-Glu)(n+1) + ADP + phosphate + H(+) [RHEA:51904]
  (6R)-5,10-methylenetetrahydrofolyl-(gamma-L-Glu)(n) + L-glutamate + ATP = (6R)-5,10-methylenetetrahydrofolyl-(gamma-L-Glu)(n+1) + ADP + phosphate + H(+) [RHEA:51912]
  Cofactors: Mg(2+)
  Evidence for the pathway: by similarity
